Pathway: tricarboxylic acid cycle
Organism: Helicobacter pylori (strain ATCC 700392 / 26695) (Campylobacter pylori)

Class: Carbohydrate metabolism

Sub-pathway: (S)-malate from fumarate
Step 1 of 1: Fumarate hydratase class II, gene fumC (HP_1325), UniProt O25883, EC 4.2.1.2
  (S)-malate = fumarate + H2O [RHEA:12460]
  Location: Cytoplasm
  Evidence for the pathway: by sequence model

Sub-pathway: oxaloacetate from (S)-malate (quinone route)
Step 1 of 1: Malate:quinone oxidoreductase, gene mqo (HP_0086), UniProt O24913, EC 1.1.5.4
  (S)-malate + a quinone = a quinol + oxaloacetate [RHEA:46012]
  Cofactors: FAD
  Location: Cell membrane; Peripheral membrane protein

Sub-pathway: isocitrate from oxaloacetate
Step 1 of 2: Citrate synthase, gene gltA (HP_0026), UniProt P56062, EC 2.3.3.16
  oxaloacetate + acetyl-CoA + H2O = citrate + CoA + H(+) [RHEA:16845]
Step 2 of 2: Aconitate hydratase B, gene acnB (HP_0779), UniProt P56418, EC 4.2.1.3, 4.2.1.99
  citrate = D-threo-isocitrate [RHEA:10336]
  (2S,3R)-3-hydroxybutane-1,2,3-tricarboxylate = 2-methyl-cis-aconitate + H2O [RHEA:17941]
  Cofactors: [4Fe-4S] cluster
  Function: Involved in the catabolism of short chain fatty acids (SCFA) via the tricarboxylic acid (TCA)(acetyl degradation route) and probably via the 2-methylcitrate cycle I (propionate degradation route). Catalyzes the reversible isomerization of citrate to isocitrate via cis-aconitate. Catalyzes the hydration of 2-methyl-cis-aconitate to yield (2R,3S)-2-methylisocitrate. The apo form of AcnB functions as a RNA-binding regulatory protein.
  Evidence for the pathway: by similarity
